Ortholog: integrin alpha 5
KEGG ortholog K06484
Symbol: ITGA5, CD49e

[Pathways]
  Virion - Herpesvirus (map03266)
  Phagosome (map04145)
  PI3K-Akt signaling pathway (map04151)
  Focal adhesion (map04510)
  ECM-receptor interaction (map04512)
  IgSF CAM signaling (map04517)
  Integrin signaling (map04518)
  Hematopoietic cell lineage (map04640)
  Regulation of actin cytoskeleton (map04810)
  Cytoskeleton in muscle cells (map04820)
  Bacterial invasion of epithelial cells (map05100)
  Shigellosis (map05131)
  Pertussis (map05133)
  Yersinia infection (map05135)
  Human papillomavirus infection (map05165)
  Herpes simplex virus 1 infection (map05168)
  Proteoglycans in cancer (map05205)
  MicroRNAs in cancer (map05206)
  Hypertrophic cardiomyopathy (map05410)
  Arrhythmogenic right ventricular cardiomyopathy (map05412)
  Dilated cardiomyopathy (map05414)

[Functional classification]
  KEGG Orthology (KO) > Brite Hierarchies > Protein families: signaling and cellular processes > Exosome
  KEGG Orthology (KO) > Brite Hierarchies > Protein families: signaling and cellular processes > Cell adhesion molecules
  KEGG Orthology (KO) > Brite Hierarchies > Protein families: signaling and cellular processes > CD molecules
  Exosome > Exosomal proteins > Exosomal proteins of haemopoietic cells  (B-cell, T-cell, DC-cell, reticulocyte, and mast cell)
  Cell adhesion molecules > Integrins > Integrin alpha subunits
  CD molecules > Proteins

[Genes in model organisms]
  Homo sapiens (human): ITGA5
  Mus musculus (house mouse): Itga5
  Rattus norvegicus (rat): Itga5
  Danio rerio (zebrafish): itga5

[References]
  Argraves WS et al. Amino acid sequence of the human fibronectin receptor. J Cell Biol 105:1183-90 (1987) PMID:2958481
  Weigel-Kelley KA et al. Alpha5beta1 integrin as a cellular coreceptor for human parvovirus B19: requirement of functional activation of beta1 integrin for viral entry. Blood 102:3927-33 (2003) doi:10.1182/blood-2003-05-1522
